Capuani2015 - Human Core Catabolic Network (BioModels MODEL1506170000): Oxidative Phosphorylation (part 2 of 4)
Organism: Homo sapiens
4 reactions and 112 genes.

(continued) or 4905.1 and 9551.1 and 515.3 and 521.1 and 10632.1 and 10476.1 and 517.2 and 522.3 or 4905.1 and 521.1 and 515.1 and 10632.1 and 10476.1 and 517.2 and 9551.3 and 522.3 or 4905.1 and 515.2 and 521.1 and 10632.1 and 10476.1 and 522.5 and 518.2 and 9551.2 or 517.1 and 4905.1 and 515.2 and 522.1 and 521.1 and 10632.1 and 10476.1 and 9551.2 or 518.3 and 4905.1 and 9551.1 and 515.3 and 521.1 and 10632.1 and 10476.1 and 522.3 or 518.3 and 10632.1 and 4905.1 and 522.2 and 9551.3 and 515.2 and 10476.2 and 521.1 or 10632.1 and 4905.1 and 10476.2 and 9551.2 and 522.3 and 521.1 and 518.1 and 515.1 or 10632.1 and 517.1 and 4905.1 and 515.3 and 522.2 and 10476.2 and 9551.2 and 521.1 or 4905.1 and 516.1 and 10476.2 and 521.1 and 515.1 and 10632.1 and 9551.3 and 522.3 or 518.3 and 10632.1 and 4905.1 and 9551.1 and 515.3 and 10476.2 and 522.5 and 521.1 or 10632.1 and 4905.1 and 9551.1 and 515.3 and 517.2 and 10476.2 and 522.5 and 521.1 or 4905.1 and 516.1 and 515.2 and 10476.2 and 521.1 and 10632.1 and 9551.3 and 522.5 or 4905.1 and 516.1 and 9551.1 and 515.2 and 10476.2 and 522.1 and 521.1 and 10632.1 or 4905.1 and 516.1 and 9551.1 and 515.2 and 521.1 and 10632.1 and 10476.1 and 522.5 or 518.3 and 10632.1 and 4905.1 and 9551.1 and 10476.2 and 522.5 and 521.1 and 515.1 or 10632.1 and 517.1 and 4905.1 and 515.3 and 522.2 and 9551.3 and 10476.2 and 521.1 or 518.3 and 10632.1 and 4905.1 and 515.3 and 10476.2 and 9551.2 and 522.3 and 521.1 or 10632.1 and 4905.1 and 9551.3 and 10476.2 and 522.5 and 516.2 and 521.1 and 515.1 or 4905.1 and 516.1 and 515.2 and 10476.2 and 521.1 and 10632.1 and 522.4 and 9551.2 or 10632.1 and 4905.1 and 517.2 and 515.2 and 10476.2 and 9551.2 and 522.4 and 521.1 or 10632.1 and 4905.1 and 10476.2 and 522.5 and 9551.2 and 521.1 and 518.1 and 515.1 or 10632.1 and 517.1 and 4905.1 and 9551.3 and 515.2 and 10476.2 and 522.3 and 521.1 or 10632.1 and 4905.1 and 9551.1 and 522.2 and 517.2 and 515.2 and 10476.2 and 521.1 or 10632.1 and 4905.1 and 515.3 and 9551.3 and 10476.2 and 516.2 and 522.3 and 521.1 or 10632.1 and 4905.1 and 9551.3 and 515.2 and 10476.2 and 522.5 and 518.2 and 521.1 or 10632.1 and 4905.1 and 522.2 and 10476.2 and 9551.2 and 516.2 and 521.1 and 515.1 or 4905.1 and 516.1 and 522.2 and 521.1 and 515.1 and 10632.1 and 10476.1 and 9551.3 or 4905.1 and 9551.1 and 515.2 and 521.1 and 10632.1 and 10476.1 and 518.2 and 522.3 or 4905.1 and 516.1 and 522.2 and 515.2 and 521.1 and 10632.1 and 10476.1 and 9551.2 or 4905.1 and 9551.1 and 515.3 and 521.1 and 10632.1 and 10476.1 and 517.2 and 522.5 or 10632.1 and 517.1 and 4905.1 and 515.3 and 9551.3 and 10476.2 and 522.1 and 521.1 or 4905.1 and 516.1 and 9551.1 and 10476.2 and 521.1 and 515.1 and 10632.1 and 522.4 or 518.3 and 4905.1 and 515.3 and 521.1 and 10632.1 and 10476.1 and 522.5 and 9551.2 or 4905.1 and 515.2 and 522.1 and 516.2 and 521.1 and 10632.1 and 10476.1 and 9551.2 or 518.3 and 4905.1 and 515.2 and 521.1 and 10632.1 and 10476.1 and 522.4 and 9551.2 or 10632.1 and 517.1 and 4905.1 and 9551.3 and 10476.2 and 522.5 and 521.1 and 515.1 or 4905.1 and 522.2 and 516.2 and 521.1 and 515.1 and 10632.1 and 10476.1 and 9551.3 or 10632.1 and 4905.1 and 9551.3 and 10476.2 and 518.2 and 522.4 and 521.1 and 515.1 or 4905.1 and 522.1 and 521.1 and 518.1 and 515.1 and 10632.1 and 10476.1 and 9551.3 or 517.1 and 4905.1 and 9551.1 and 515.3 and 521.1 and 10632.1 and 10476.1 and 522.3 or 518.3 and 4905.1 and 521.1 and 515.1 and 10632.1 and 10476.1 and 9551.3 and 522.4 or 10632.1 and 4905.1 and 515.3 and 9551.3 and 10476.2 and 522.1 and 516.2 and 521.1 or 4905.1 and 515.3 and 522.1 and 521.1 and 10632.1 and 10476.1 and 9551.3 and 518.2 or 4905.1 and 516.1 and 515.3 and 521.1 and 10632.1 and 10476.1 and 9551.3 and 522.3 or 517.1 and 4905.1 and 9551.1 and 515.2 and 522.1 and 521.1 and 10632.1 and 10476.1 or 4905.1 and 9551.1 and 515.3 and 521.1 and 10632.1 and 10476.1 and 517.2 and 522.4 or 10632.1 and 4905.1 and 9551.1 and 515.3 and 522.2 and 10476.2 and 516.2 and 521.1 or 4905.1 and 516.1 and 515.2 and 10476.2 and 522.1 and 521.1 and 10632.1 and 9551.2 or 4905.1 and 515.2 and 521.1 and 518.1 and 10632.1 and 10476.1 and 522.4 and 9551.2 or 518.3 and 4905.1 and 515.3 and 522.1 and 521.1 and 10632.1 and 10476.1 and 9551.3 or 4905.1 and 522.1 and 521.1 and 515.1 and 10632.1 and 10476.1 and 517.2 and 9551.2 or 4905.1 and 516.1 and 9551.1 and 515.2 and 10476.2 and 521.1 and 10632.1 and 522.5 or 4905.1 and 516.1 and 9551.1 and 515.2 and 10476.2 and 521.1 and 10632.1 and 522.4 or 4905.1 and 522.1 and 521.1 and 515.1 and 10632.1 and 10476.1 and 517.2 and 9551.3 or 4905.1 and 515.2 and 522.1 and 521.1 and 518.1 and 10632.1 and 10476.1 and 9551.3 or 518.3 and 4905.1 and 521.1 and 515.1 and 10632.1 and 10476.1 and 9551.3 and 522.3 or 10632.1 and 517.1 and 4905.1 and 515.2 and 10476.2 and 522.5 and 9551.2 and 521.1 or 10632.1 and 4905.1 and 9551.1 and 515.3 and 10476.2 and 522.1 and 516.2 and 521.1 or 10632.1 and 4905.1 and 9551.1 and 10476.2 and 522.1 and 518.2 and 521.1 and 515.1 or 4905.1 and 9551.1 and 515.3 and 521.1 and 518.1 and 10632.1 and 10476.1 and 522.4 or 4905.1 and 515.3 and 521.1 and 10632.1 and 10476.1 and 517.2 and 9551.3 and 522.5 or 4905.1 and 9551.1 and 516.2 and 521.1 and 515.1 and 10632.1 and 10476.1 and 522.5 or 4905.1 and 9551.1 and 515.3 and 521.1 and 10632.1 and 10476.1 and 518.2 and 522.3 or 518.3 and 4905.1 and 522.1 and 521.1 and 515.1 and 10632.1 and 10476.1 and 9551.2 or 518.3 and 4905.1 and 9551.1 and 515.3 and 521.1 and 10632.1 and 10476.1 and 522.4 or 517.1 and 4905.1 and 9551.1 and 522.1 and 521.1 and 515.1 and 10632.1 and 10476.1 or 518.3 and 10632.1 and 4905.1 and 515.3 and 9551.3 and 10476.2 and 522.1 and 521.1 or 518.3 and 10632.1 and 4905.1 and 9551.3 and 515.2 and 10476.2 and 522.4 and 521.1 or 10632.1 and 4905.1 and 9551.1 and 517.2 and 515.2 and 10476.2 and 522.4 and 521.1 or 10632.1 and 4905.1 and 515.3 and 10476.2 and 522.1 and 9551.2 and 521.1 and 518.1 or 4905.1 and 9551.1 and 515.2 and 522.1 and 521.1 and 518.1 and 10632.1 and 10476.1 or 517.1 and 4905.1 and 521.1 and 515.1 and 10632.1 and 10476.1 and 9551.3 and 522.5 or 4905.1 and 515.3 and 521.1 and 518.1 and 10632.1 and 10476.1 and 9551.3 and 522.4 or 10632.1 and 4905.1 and 9551.1 and 515.2 and 10476.2 and 522.1 and 516.2 and 521.1 or 10632.1 and 517.1 and 4905.1 and 515.3 and 10476.2 and 522.1 and 9551.2 and 521.1 or 4905.1 and 521.1 and 515.1 and 10632.1 and 10476.1 and 517.2 and 522.5 and 9551.2 or 4905.1 and 516.1 and 515.2 and 521.1 and 10632.1 and 10476.1 and 9551.2 and 522.3 or 517.1 and 4905.1 and 515.2 and 521.1 and 10632.1 and 10476.1 and 522.4 and 9551.2 or 10632.1 and 4905.1 and 9551.1 and 515.3 and 517.2 and 10476.2 and 522.4 and 521.1 or 518.3 and 10632.1 and 4905.1 and 522.2 and 9551.3 and 10476.2 and 521.1 and 515.1 or 4905.1 and 516.1 and 515.3 and 10476.2 and 522.1 and 521.1 and 10632.1 and 9551.2 or 4905.1 and 516.1 and 9551.1 and 515.3 and 522.1 and 521.1 and 10632.1 and 10476.1 or 4905.1 and 516.1 and 515.3 and 10476.2 and 522.1 and 521.1 and 10632.1 and 9551.3 or 4905.1 and 515.3 and 516.2 and 521.1 and 10632.1 and 10476.1 and 522.5 and 9551.2 or 4905.1 and 515.2 and 521.1 and 518.1 and 10632.1 and 10476.1 and 9551.3 and 522.4 or 10632.1 and 517.1 and 4905.1 and 9551.1 and 515.3 and 10476.2 and 522.1 and 521.1 or 10632.1 and 4905.1 and 522.2 and 517.2 and 10476.2 and 9551.2 and 521.1 and 515.1 or 4905.1 and 516.1 and 10476.2 and 521.1 and 515.1 and 10632.1 and 9551.3 and 522.4 or 4905.1 and 515.3 and 521.1 and 10632.1 and 10476.1 and 517.2 and 9551.2 and 522.3 or 518.3 and 4905.1 and 9551.1 and 515.3 and 521.1 and 10632.1 and 10476.1 and 522.5 or 10632.1 and 4905.1 and 9551.3 and 10476.2 and 518.2 and 522.3 and 521.1 and 515.1 or 517.1 and 4905.1 and 521.1 and 515.1 and 10632.1 and 10476.1 and 522.4 and 9551.2 or 10632.1 and 517.1 and 4905.1 and 515.3 and 9551.3 and 10476.2 and 522.3 and 521.1 or 10632.1 and 4905.1 and 9551.1 and 515.2 and 10476.2 and 522.1 and 518.2 and 521.1 or 4905.1 and 515.3 and 521.1 and 10632.1 and 10476.1 and 9551.3 and 518.2 and 522.3 or 10632.1 and 517.1 and 4905.1 and 9551.3 and 515.2 and 10476.2 and 522.5 and 521.1 or 10632.1 and 4905.1 and 522.2 and 10476.2 and 9551.2 and 521.1 and 518.1 and 515.1 or 10632.1 and 517.1 and 4905.1 and 9551.1 and 522.2 and 10476.2 and 521.1 and 515.1 or 10632.1 and 4905.1 and 517.2 and 515.2 and 10476.2 and 522.5 and 9551.2 and 521.1 or 4905.1 and 516.1 and 10476.2 and 521.1 and 515.1 and 10632.1 and 522.5 and 9551.2 or 10632.1 and 517.1 and 4905.1 and 9551.3 and 10476.2 and 522.4 and 521.1 and 515.1 or 10632.1 and 4905.1 and 515.2 and 10476.2 and 522.1 and 9551.2 and 518.2 and 521.1 or 10632.1 and 4905.1 and 9551.1 and 515.3 and 522.2 and 517.2 and 10476.2 and 521.1 or 10632.1 and 4905.1 and 9551.1 and 517.2 and 10476.2 and 522.1 and 521.1 and 515.1 or 10632.1 and 4905.1 and 10476.2 and 522.1 and 9551.2 and 516.2 and 521.1 and 515.1 or 518.3 and 4905.1 and 9551.1 and 515.2 and 521.1 and 10632.1 and 10476.1 and 522.3 or 4905.1 and 516.1 and 522.1 and 521.1 and 515.1 and 10632.1 and 10476.1 and 9551.2 or 4905.1 and 516.1 and 9551.1 and 10476.2 and 521.1 and 515.1 and 10632.1 and 522.3 or 4905.1 and 522.2 and 515.2 and 521.1 and 10632.1 and 10476.1 and 517.2 and 9551.2 or 10632.1 and 4905.1 and 9551.1 and 515.2 and 10476.2 and 522.1 and 521.1 and 518.1 or 517.1 and 4905.1 and 9551.1 and 515.3 and 521.1 and 10632.1 and 10476.1 and 522.4 or 10632.1 and 4905.1 and 9551.1 and 515.2 and 10476.2 and 522.3 and 521.1 and 518.1 or 10632.1 and 517.1 and 4905.1 and 515.3 and 9551.3 and 10476.2 and 522.5 and 521.1 or 518.3 and 10632.1 and 4905.1 and 9551.1 and 515.3 and 10476.2 and 522.4 and 521.1 or 10632.1 and 4905.1 and 10476.2 and 522.1 and 9551.2 and 521.1 and 518.1 and 515.1 or 10632.1 and 4905.1 and 515.3 and 522.2 and 9551.3 and 10476.2 and 521.1 and 518.1 or 4905.1 and 9551.1 and 515.3 and 516.2 and 521.1 and 10632.1 and 10476.1 and 522.4 or 10632.1 and 4905.1 and 9551.1 and 515.3 and 10476.2 and 516.2 and 522.3 and 521.1 or